Relations of Homo sapiens PLCE1 in HumanCyc, through Pathway Commons
The pairs below are inferred automatically from reactions and complexes. Any citations are for those, not for the pair itself.

PLCE1 catalyses a step that follows the step catalysed by TPTE2 [PMID 11022047].
PLCE1 catalyses a step that precedes the step catalysed by AGK [PMID 11022047]; CEPT1 [PMID 1644792, 2167438, 7607669, 7612006, 7633416, 7789993 and 17 more]; DAGLA [PMID 1333955, 1644792, 2550068, 2841328, 7890667, 8407970 and 15 more]; DAGLB [PMID 1333955, 1644792, 2550068, 2841328, 7890667, 8407970 and 15 more]; DGAT1 [PMID 1644792, 2167438, 7607669, 7612006, 7633416, 7789993 and 17 more]; DGAT2 [PMID 1644792, 2167438, 7607669, 7612006, 7633416, 7789993 and 17 more]; DGKA [PMID 1333955, 1644792, 2167438, 2175712, 2550068, 2841328 and 32 more]; DGKB [PMID 1333955, 1644792, 2167438, 2175712, 2550068, 2841328 and 32 more]; DGKD [PMID 1333955, 1644792, 2167438, 2175712, 2550068, 2841328 and 32 more]; DGKE [PMID 1333955, 1644792, 2175712, 2550068, 2841328, 7890667 and 16 more]; DGKG [PMID 1333955, 1644792, 2167438, 2175712, 2550068, 2841328 and 32 more]; DGKH [PMID 1333955, 1644792, 2167438, 2175712, 2550068, 2841328 and 32 more]; DGKI [PMID 1333955, 1644792, 2167438, 2175712, 2550068, 2841328 and 32 more]; DGKK [PMID 1333955, 1644792, 2175712, 2550068, 2841328, 7890667 and 16 more]; DGKQ [PMID 1333955, 1644792, 2167438, 2175712, 2550068, 2841328 and 32 more]; DGKZ [PMID 1333955, 1644792, 2167438, 2175712, 2550068, 2841328 and 32 more]; INPP5F [PMID 11022047]; LIPE [PMID 8812477, 11022047]; MOGAT1 [PMID 11022047]; MOGAT3 [PMID 11022047]; SELENOI [PMID 1644792, 2167438, 7607669, 7612006, 7633416, 7789993 and 17 more].